Pathway: glycogen biosynthesis
Organism: Cereibacter sphaeroides (strain ATCC 17029 / ATH 2.4.9) (Rhodobacter sphaeroides)

Class: Glycan biosynthesis

Member: 1,4-alpha-glucan branching enzyme GlgB, gene glgB (Rsph17029_1111), UniProt A3PIQ5, EC 2.4.1.18
  Transfers a segment of a (1->4)-alpha-D-glucan chain to a primary hydroxy group in a similar glucan chain.
  Function: Catalyzes the formation of the alpha-1,6-glucosidic linkages in glycogen by scission of a 1,4-alpha-linked oligosaccharide from growing alpha-1,4-glucan chains and the subsequent attachment of the oligosaccharide to the alpha-1,6 position.
  Evidence for the pathway: by sequence model
Member: Glucose-1-phosphate adenylyltransferase, gene glgC (Rsph17029_1532), UniProt A3PJX6, EC 2.7.7.27
  alpha-D-glucose 1-phosphate + ATP + H(+) = ADP-alpha-D-glucose + diphosphate [RHEA:12120]
  Evidence for the pathway: by sequence model
